Organism: Pseudomonas aeruginosa PAO1
Location: Cytoplasmic
General function: metabolic process
Specific function: catalytic activity

## Reactions
D-3-HYDROXYACYL-COA => TRANS-D2-ENOYL-COA + Water
D-3-HYDROXYACYL-COA => Cis-2-enoyl-CoAs + Water
L-3-HYDROXYACYL-COA => TRANS-D2-ENOYL-COA + Water
Long-Chain-3S-Hydroxyacyl-CoAs => Long-Chain-Trans-23-Dehydroacyl-CoA + Water

## Gene Ontology
Function: catalytic activity
Process: metabolic process

Protein: probable enoyl-CoA hydratase/isomerase (PA4330)